PHO3 (SGD:S000000296)
Organism: Saccharomyces cerevisiae S288C
Type: Gene Ontology causal activity model

Annotated activities:
- PHO3 has acid phosphatase activity [PMID 2676709]
- PHO3 acts in phosphate-containing compound metabolic process [PMID 2407294]
- PHO3 acts in thiamine-containing compound metabolic process [PMID 2407294]
Other statements:
- PHO3 (located in cell wall-bounded periplasmic space) [PMID 2676709]
- PHO3 (located in endoplasmic reticulum) [PMID 26928762]